Pathway: UDP-N-acetyl-alpha-D-glucosamine biosynthesis
Organism: Actinobacillus pleuropneumoniae serotype 7 (strain AP76)

Class: Nucleotide-sugar biosynthesis

Sub-pathway: N-acetyl-alpha-D-glucosamine 1-phosphate from alpha-D-glucosamine 6-phosphate (route II)
Step 2 of 2: Bifunctional protein GlmU, gene glmU (APP7_0633), UniProt B3H116, EC 2.7.7.23, 2.3.1.157
  alpha-D-glucosamine 1-phosphate + acetyl-CoA = N-acetyl-alpha-D-glucosamine 1-phosphate + CoA + H(+) [RHEA:13725]
  N-acetyl-alpha-D-glucosamine 1-phosphate + UTP + H(+) = UDP-N-acetyl-alpha-D-glucosamine + diphosphate [RHEA:13509]
  Cofactors: Mg(2+)
  Location: Cytoplasm
  Evidence for the pathway: by sequence model

Sub-pathway: UDP-N-acetyl-alpha-D-glucosamine from N-acetyl-alpha-D-glucosamine 1-phosphate
Step 1 of 1: Bifunctional protein GlmU, gene glmU (APP7_0633), UniProt B3H116, EC 2.7.7.23, 2.3.1.157
  alpha-D-glucosamine 1-phosphate + acetyl-CoA = N-acetyl-alpha-D-glucosamine 1-phosphate + CoA + H(+) [RHEA:13725]
  N-acetyl-alpha-D-glucosamine 1-phosphate + UTP + H(+) = UDP-N-acetyl-alpha-D-glucosamine + diphosphate [RHEA:13509]
  Cofactors: Mg(2+)
  Location: Cytoplasm
  Evidence for the pathway: by sequence model
